Pathway figure: Regulation of vascular tone homeostasis by NO and H2S: Implications in hypertension
Paper: Regulation of vascular tone homeostasis by NO and H2S: Implications in hypertension. Sevda Gheibi, et al. Biochem Pharmacol. ;149:42-59. PMC5866223, F3
Candidate Homo sapiens genes, from OCR of the figure and alias matching: KY, RHO, CBS

Caption: Vasoconstrictor agonists through Gq/11/phospholipase Cβ (PLCβ) increases [Ca2+]i and causes contraction through calcium-calmodulin (CaM)/myosin light-chain kinase (MLCK) pathway (1). Diacylglycerol (DAG) activates protein kinase C (PKC), which phosphorylates MLCK and Rho kinase (2). Vasoconstrictor receptors are also coupled to G12/13, which activates Rho guanine nucleotide exchange factors (GEFs) and then Rho-kinase, which inhibits myosin light-chain phosphatase (MLCP) (3). NO through sGC/cGMP/PKG pathway (4) inhibits transient receptor potential type C (TRPC) channels, voltage-dependent calcium channels (VDCC), and inositol-3-phosphate (IP3) receptor (IP3R), as well as activates inward-rectifier K+ channels (Kir), big conductance Ca2+ activated K+ channels (BKCa), voltage-dependent K+ channels (Kv), ATP-sensitive K+ channel (KATP), and ryanodine receptors (RyR) in vascular smooth muscle (VSM) cells. PKG inhibits Gq/11 and PLCβ (5) as well as activates sarco/endoplasmic reticulum Ca2+-ATPase (SERCA) (6) and decreases [Ca2+]i and therefore causes VSM relaxation. NO reacts with superoxide anion (O2-) to produce ONOO−, which activates SERCA (7). H2S inhibits phosphodiesterase (PDE) and activates the cGMP–PKG pathway (8). In addition, H2S activates Kir, BKCa, Kv, KATP, and RyR independent of cGMP–PKG pathway (9). PIP2, phosphatidylinositol 4,5-bisphosphate; sGC, soluble guanylyl cyclase.
